A lipid-related gene of Homo sapiens (LIPID MAPS Proteome Database).

EC Number: 2.3.1.51
Summary: This gene encodes a member of the 1-acylglycerol-3-phosphate O-acyltransferase family. This integral membrane protein converts lysophosphatidic acid to phosphatidic acid, the second step in de novo phospholipid biosynthesis. [provided by RefSeq, Jul 2008]
Catalytic Activity: Acyl-CoA + 1-acyl-sn-glycerol 3-phosphate = CoA + 1,2-diacyl-sn-glycerol 3-phosphate.
Function: Converts lysophosphatidic acid (LPA) into phosphatidic acid by incorporating an acyl moiety at the sn-2 position of the glycerol backbone.
Pathway: Phospholipid metabolism; CDP-diacylglycerol biosynthesis; CDP-diacylglycerol from sn-glycerol 3-phosphate: step 2/3.
Similarity: Belongs to the 1-acyl-sn-glycerol-3-phosphate acyltransferase family.
Subcellular Location: Membrane ; Multi-pass membrane protein .
Tissue Specificity: Widely expressed with highest levels in skeletal muscle, followed by heart, liver, prostate and thymus.
KEGG pathways: Glycerolipid metabolism; Glycerophospholipid metabolism
Reactome pathways: Synthesis of PA
GO function: 1-acylglycerol-3-phosphate O-acyltransferase activity (NAS)
GO process: CDP-diacylglycerol biosynthetic process (IEA); cellular lipid metabolic process (TAS); glycerophospholipid biosynthetic process (TAS); phosphatidic acid biosynthetic process (TAS); phospholipid biosynthetic process (NAS); phospholipid metabolic process (TAS); small molecule metabolic process (TAS); triglyceride biosynthetic process (TAS)
GO component: endoplasmic reticulum membrane (TAS); integral component of membrane (IEA)
Domains: Phospholipid/glycerol acyltransferase

Name of this entry: AGPAT4, 1-acylglycerol-3-phosphate O-acyltransferase 4 (Homo sapiens).